Osmoregulated periplasmic glucan (OPG) biosynthesis in Xylella fastidiosa (strain M12)

Class: Glycan metabolism

Member: Glucans biosynthesis protein D, gene opgD (Xfasm12_2234), UniProt B0U613
  Location: Periplasm
  Function: Probably involved in the control of the structural glucose backbone of osmoregulated periplasmic glucans (OPGs).
  Evidence for the pathway: by sequence model
